CoxE-[CoxF-Cu+] (cpd48680) in ModelSEED biochemistry

MetaCyc CoxE-CoxF-CU+1

Formed in:
- ETR-Quinols + CoxE-[CoxF-Cu2+] <=> ETR-Quinones + CoxE-[CoxF-Cu+] (rxn57522)
Consumed in:
- L-Cysteine-Desulfurases + cytidylyl molybdenum cofactor (sulfo-dioxo) + CoxE-[CoxF-Cu+] <=> cytidylyl copper-molybdenum cofactor + a CoxE protein + a CoxF protein (rxn58138)